Automatic matches of the figure's words to Homo sapiens gene names (unchecked): STK11, ATP8A2, APRT, MFAP1, PRKAA1, PRKAA2, PRKAB1, PRKAB2, PRKAG1, PRKAG2, PRKAG3, FAS, FASN, SCD

Caption: The proposed model for butyric acid–mediated inhibition of lipogenesis via LKB1-AMPK-Insig signaling pathway. Gut-derived metabolite butyric acid exerts beneficial effects on hepatocytes, enhancing LKB1 phosphorylation and elevating AMP-to-ATP ratio, which facilitates AMPK activation. Subsequently, interaction between AMPK and Insig is strengthened by butyric acid, resulting in phosphorylation of Insig at Thr222 and decline of proteasome-mediated degradation. The increased Insig restrains the processing and translocation of SREBP-1c and suppresses its transcriptional activity. The activation of AMPK by butyric acid also facilitates SREBP-1c phosphorylation at Ser372 and suppresses its proteolytic cleavage. These mechanisms by which butyric acid inhibits de novo lipogenesis in hepatocytes provide therapeutic potential for hepatic steatosis management. ER, endoplasmic reticulum.
Paper: Sodium Butyrate Supplementation Inhibits Hepatic Steatosis by Stimulating Liver Kinase B1 and Insulin-Induced Gene. Ze-Hua Zhao, et al. Cell Mol Gastroenterol Hepatol. 2021;12(3):857-871. PMC8346675, F7
Pathway figure: Sodium Butyrate Supplementation Inhibits Hepatic Steatosis by Stimulating Liver Kinase B1 and Insulin-Induced Gene
